Pathway: thiamine diphosphate biosynthesis
Organism: Salmonella arizonae (strain ATCC BAA-731 / CDC346-86 / RSK2980)

Class: Cofactor biosynthesis

Member: Phosphomethylpyrimidine synthase, gene thiC (SARI_03494), UniProt A9MHD6, EC 4.1.99.17
  5-amino-1-(5-phospho-beta-D-ribosyl)imidazole + S-adenosyl-L-methionine = 4-amino-2-methyl-5-(phosphooxymethyl)pyrimidine + CO + 5'-deoxyadenosine + formate + L-methionine + 3 H(+) [RHEA:24840]
  Cofactors: [4Fe-4S] cluster
  Evidence for the pathway: by sequence model
Member: Thiazole synthase, gene thiG (SARI_03498), UniProt A9MHE0, EC 2.8.1.10
  [ThiS sulfur-carrier protein]-C-terminal-Gly-aminoethanethioate + 2-iminoacetate + 1-deoxy-D-xylulose 5-phosphate = [ThiS sulfur-carrier protein]-C-terminal Gly-Gly + 2-[(2R,5Z)-2-carboxy-4-methylthiazol-5(2H)-ylidene]ethyl phosphate + 2 H2O + H(+) [RHEA:26297]
  Location: Cytoplasm
  Function: Catalyzes the rearrangement of 1-deoxy-D-xylulose 5-phosphate (DXP) to produce the thiazole phosphate moiety of thiamine. Sulfur is provided by the thiocarboxylate moiety of the carrier protein ThiS. In vitro, sulfur can be provided by H(2)S.
  Evidence for the pathway: by sequence model
Member: tRNA sulfurtransferase, gene thiI (SARI_02502), UniProt A9MM39, EC 2.8.1.4
  [ThiI sulfur-carrier protein]-S-sulfanyl-L-cysteine + a uridine in tRNA + 2 reduced [2Fe-2S]-[ferredoxin] + ATP + H(+) = [ThiI sulfur-carrier protein]-L-cysteine + a 4-thiouridine in tRNA + 2 oxidized [2Fe-2S]-[ferredoxin] + AMP + diphosphate [RHEA:24176]
  [ThiS sulfur-carrier protein]-C-terminal Gly-Gly-AMP + S-sulfanyl-L-cysteinyl-[cysteine desulfurase] + AH2 = [ThiS sulfur-carrier protein]-C-terminal-Gly-aminoethanethioate + L-cysteinyl-[cysteine desulfurase] + A + AMP + 2 H(+) [RHEA:43340]
  Location: Cytoplasm
  Function: Catalyzes the ATP-dependent transfer of a sulfur to tRNA to produce 4-thiouridine in position 8 of tRNAs, which functions as a near-UV photosensor. Also catalyzes the transfer of sulfur to the sulfur carrier protein ThiS, forming ThiS-thiocarboxylate. This is a step in the synthesis of thiazole, in the thiamine biosynthesis pathway. The sulfur is donated as persulfide by IscS.
  Evidence for the pathway: by sequence model

Sub-pathway: 4-methyl-5-(2-phosphoethyl)-thiazole from 5-(2-hydroxyethyl)-4-methylthiazole
Step 1 of 1: Hydroxyethylthiazole kinase, gene thiM (SARI_00752), UniProt A9MKV9, EC 2.7.1.50
  5-(2-hydroxyethyl)-4-methylthiazole + ATP = 4-methyl-5-(2-phosphooxyethyl)-thiazole + ADP + H(+) [RHEA:24212]
  Cofactors: Mg(2+)
  Evidence for the pathway: by sequence model

Sub-pathway: thiamine phosphate from 4-amino-2-methyl-5-diphosphomethylpyrimidine and 4-methyl-5-(2-phosphoethyl)-thiazole
Step 1 of 1: Thiamine-phosphate synthase, gene thiE (SARI_03495), UniProt A9MHD7, EC 2.5.1.3
  2-[(2R,5Z)-2-carboxy-4-methylthiazol-5(2H)-ylidene]ethyl phosphate + 4-amino-2-methyl-5-(diphosphooxymethyl)pyrimidine + 2 H(+) = thiamine phosphate + CO2 + diphosphate [RHEA:47844]
  2-(2-carboxy-4-methylthiazol-5-yl)ethyl phosphate + 4-amino-2-methyl-5-(diphosphooxymethyl)pyrimidine + 2 H(+) = thiamine phosphate + CO2 + diphosphate [RHEA:47848]
  4-methyl-5-(2-phosphooxyethyl)-thiazole + 4-amino-2-methyl-5-(diphosphooxymethyl)pyrimidine + H(+) = thiamine phosphate + diphosphate [RHEA:22328]
  Cofactors: Mg(2+)
  Evidence for the pathway: by sequence model
